Salmonella enterica serotype O:9 O antigen biosynthesis (MetaCyc pathway; reactions matched in BKMS-react)

- undecaprenyl-phosphate galactose phosphotransferase (EC 2.7.8.6): UDP-alpha-D-galactose + undecaprenyl phosphate = UMP + alpha-D-galactosyl-diphosphoundecaprenol
   note: natural substrates
   ids: KEGG R01535; MetaCyc 2.7.8.6-RXN; BRENDA BR48094
-  (EC 2.4.1); GDP-mannose:alpha-L-Rha-(1->3)-alpha-D-Gal-PP-Und alpha-1,4-mannosyltransferase (EC 2.4.1.378): GDP-alpha-D-mannose + alpha-L-Rha-(1->3)-alpha-D-Gal-PP-Und = GDP + alpha-D-Man-(1->4)-alpha-L-Rha-(1->3)-alpha-D-Gal-PP-Und
   note: natural substrates
   ids: KEGG R08858; MetaCyc RXN-21843; BRENDA BR53235
-  (EC 2.4.1); dTDP-Rha:alpha-D-Gal-diphosphoundecaprenol alpha-1,3-rhamnosyltransferase (EC 2.4.1.377): dTDP-beta-L-rhamnose + alpha-D-galactosyl-diphospho-ditrans,octacis-undecaprenol = dTDP + alpha-L-Rha-(1->3)-alpha-D-Gal-PP-Und
   note: natural substrates
   ids: KEGG R08857; MetaCyc RXN-21844; BRENDA BR53234
- CDP-abequose:alpha-D-Man-(1->4)-alpha-L-Rha-(1->3)-alpha-D-Gal-PP-Und alpha-1,3-abequosyltransferase (EC 2.4.1.60): CDP-alpha-D-tyvelose + alpha-D-Man--(1rarr4)-alpha-L-Rha-(1rarr3)-alpha-D-Gal-PP-Und = alpha-D-Tyv-(1rarr3)-alpha-D-Man-(1rarr4)-alpha-L-Rha-(1rarr3)-alpha-D-Gal-PP-Und + CDP + H+
   note: natural substrates
   ids: MetaCyc RXN-21851
-  (EC 2.4.99): alpha-D-Tyv-(1rarr3)-alpha-D-Man-(1rarr4)-alpha-L-Rha-(1rarr3)-alpha-D-Gal-PP-Und = Salmonella enterica serotype O:9 O antigen + di-trans,octa-cis-undecaprenyl diphosphate + H+
   note: natural substrates, protein
   ids: MetaCyc RXN-22033
- no enzyme assigned: alpha-D-Tyv-(1rarr3)-alpha-D-Man-(1rarr4)-alpha-L-Rha-(1rarr3)-alpha-D-Gal-PP-Und + H+ = alpha-D-Tyv-(1rarr3)-alpha-D-Man-(1rarr4)-alpha-L-Rha-(1rarr3)-alpha-D-Gal-PP-Und + H+
   note: natural substrates
   ids: MetaCyc TRANS-RXN-433
Gene names in square brackets are Swiss-Prot proteins with that EC number.